The Holin of Phage SGF2 (H-PSGF2) Family (TC 1.E.68)
====================================================

Transporter Classification Database family. Class 1: Channels/Pores; subclass 1.E: Holins. 2 transport systems.

1.E.68.1.1  Holin of 72 aas and 1 N-terminal TMS. This protein is nearly identical to and the same length as the holin of Shigella phage SGF2 (Lu et al. 2023).
  Example: Holin of Escherichia phage phiEco32
  Substrates: molecule
  Protein: YP_001671761.1 - holin - Escherichia phage phiEco32 - 1 TMS

1.E.68.1.2  Uncharacterized putative holin of 72 aas and 1 N-terminal TMS. It is ~ 70% identical to TC# 1.E.68.1.1.
  Example: UP of Escherichia phage 4E8
  Protein: WJJ57299.1 - hypothetical protein - Escherichia phage 4E8 - 1 TMS